Reaction: D-galactose (MNXM1108176) + Monogalactosyldiacylglycerol (1-(9Z)-octadecenoyl,2-(7Z,10Z,13Z)-hexadecatrienoyl, 18:1(9Z)/16:3(7Z,10Z,13Z)) (MNXM147158) = Digalactosyldiacylglycerol (1-(9Z)-octadecenoyl,2-(7Z,10Z,13Z)-hexadecatrienoyl, 18:1(9Z)/16:3(7Z,10Z,13Z)) (MNXM146383) + H2O (WATER)
Not balanced or not checked.
Compounds:
- D-galactose (MNXM1108176; chebi:4139), C6H12O6, charge 0, SMILES OC[C@H]1OC(O)[C@H](O)[C@@H](O)[C@H]1O
- Monogalactosyldiacylglycerol (1-(9Z)-octadecenoyl,2-(7Z,10Z,13Z)-hexadecatrienoyl, 18:1(9Z)/16:3(7Z,10Z,13Z)) (MNXM147158; biggM:mgdg1819Z1637Z10Z13Z)
- Digalactosyldiacylglycerol (1-(9Z)-octadecenoyl,2-(7Z,10Z,13Z)-hexadecatrienoyl, 18:1(9Z)/16:3(7Z,10Z,13Z)) (MNXM146383; biggM:dgdg1819Z1637Z10Z13Z)
- H2O (WATER; mnx:WATER), H2O, charge 0, SMILES [H]O[H]

The same reaction in each source database:
- ModelSEED: H2O + Digalactosyldiacylglycerol (1-(9Z)-octadecenoyl,2-(7Z,10Z,13Z)-hexadecatrienoyl, 18:1(9Z)/16:3(7Z,10Z,13Z)) = Galactose + Monogalactosyldiacylglycerol (1-(9Z)-octadecenoyl,2-(7Z,10Z,13Z)-hexadecatrienoyl, 18:1(9Z)/16:3(7Z,10Z,13Z))

Names: digalactosyl-diacylglycerol galactohydrolase (18:1(9Z)/16:3(7Z,10Z,13Z)); R_DGDGGH1819Z1637Z10Z13Z

Source identifiers: ModelSEED rxn34902
MetaNetX MNXR180756
